Relations of Homo sapiens ZNF254 in Comparative Toxicogenomics Database, through Pathway Commons
This database curates links between chemicals and genes. Its gene-to-gene pairs are inferred by rule, often only because both genes are linked to the same chemical, so the cited papers may not show a direct effect.

ZNF254 has its expression controlled by NOG [PMID 27188386].
ZNF254 is affected by Arsenic [PMID 25304211]; CH-223191 [PMID 28655636]; Mercury [PMID 19937285]; aflatoxin B1 [PMID 30157460]; aristolochic acid A [PMID 33212167]; benzo[a]pyrene [PMID 27901495, 32234424]; butanal [PMID 26079696]; cisplatin [PMID 27392435]; dorsomorphin [PMID 27188386]; doxorubicin [PMID 29803840]; entinostat [PMID 27188386]; gallic acid [PMID 34408198]; isotretinoin [PMID 20436886]; lead(0) [PMID 28903495]; methyl methanesulfonate [PMID 23649840]; methylmercury chloride [PMID 28001369]; nickel atom [PMID 24768652]; perfluorooctane-1-sulfonic acid [PMID 27153767]; sodium arsenite [PMID 29301061]; sunitinib [PMID 31533062]; trichostatin A [PMID 26272509, 27188386]; urethane [PMID 28818685]; valproic acid [PMID 23179753, 24383497, 25192806, 25979313, 26272509, 27188386 and 1 more]; vorinostat [PMID 27188386].